Relations of Homo sapiens SERPINB10 in Comparative Toxicogenomics Database, through Pathway Commons

SERPINB10 is affected by (-)-demecolcine [PMID 23649840]; 2,3,7,8-tetrachlorodibenzodioxine [PMID 26290441, 30096437]; Vincristine [PMID 23649840]; all-trans-retinoic acid [PMID 15498508]; benzo[a]pyrene [PMID 22316170]; benzo[a]pyrene diol epoxide I [PMID 20382639]; bisphenol A [PMID 31601247]; cisplatin [PMID 27594783]; ethyl methanesulfonate [PMID 23649840]; formaldehyde [PMID 20655997, 23649840]; fulvestrant [PMID 31601247]; methyl methanesulfonate [PMID 23649840]; methylisothiazolinone [PMID 31629900]; ozone [PMID 35430440]; perfluorohexanesulfonic acid [PMID 25812627]; perfluorooctanoic acid [PMID 25812627]; tamibarotene [PMID 15498508].